chlorobactene glucosyltransferase
KEGG ortholog K14597
Symbol: cruC

[Reactions catalysed]
- Hydroxychlorobactene <=> Hydroxychlorobactene glucoside (R07544)
- 1'-Hydroxy-gamma-carotene <=> 1'-Hydroxy-gamma-carotene glucoside (R07546)

[Pathways]
- Carotenoid biosynthesis (map00906)
- Biosynthesis of secondary metabolites (map01110)

[Cross-references]
- COG: COG0463
- CAZy: GT2

[References]
- Maresca JA and Bryant DA. Two genes encoding new carotenoid-modifying enzymes in the green sulfur bacterium Chlorobium tepidum. J Bacteriol 188:6217-23 (2006) doi:10.1128/JB.00766-06
